Potential mechanism of the HGF/ c-Met signal pathway hallmarks in lung cancer
Does hepatocyte growth factor/c-Met signal play synergetic role in lung cancer?. Xiangdong Wang, et al. J Cell Mol Med. 2010 Apr;14(4):833-839. PMC3823115, Fig 3

The potential mechanism of the HGF/ c-Met signal pathway hallmarks in lung cancer. Both HGF and TGFa can activate PI3K and MARK signal pathways directly and indirectly through the K-ras, leading to the production of HGF, VEGF and MMPs and regulating cell proliferation, invasion and metastasis in NSCLC.

Candidate Homo sapiens genes, from OCR of the figure and alias matching: HGF, EGFR, MTOR, AKT1
